2-nitroanisole
Oryctolagus cuniculus, Comparative Toxicogenomics Database, MeSH C005328

Interactions in context:
- CYP2B4 protein results in increased metabolism of 2-nitroanisole (PMID 15144223)
- CYP3A6 protein results in increased metabolism of 2-nitroanisole (PMID 15144223)
